Dmp1 (dentin matrix protein 1)
Mus musculus, TRRUST v2

Content: regulatory links found by sentence-based text mining and checked by hand

Activated targets (1):
- Trp53 (transformation related protein 53): PMID 22331460
